MNXR180759: digalactosyl-diacylglycerol galactohydrolase (18:2(9Z,12Z)/16:1(9Z))

Reaction: D-galactose + Monogalactosyldiacylglycerol (1-(9Z,12Z)-octadecadienoyl,2-(9Z)-hexadecenoyl, 18:2(9Z,12Z)/16:1(9Z)) = Digalactosyldiacylglycerol (1-(9Z,12Z)-octadecadienoyl,2-(9Z)-hexadecenoyl, 18:2(9Z,12Z)/16:1(9Z)) + H2O
Not balanced or not checked.

The same reaction in each source database:
- ModelSEED rxn34905 (digalactosyl-diacylglycerol galactohydrolase (18:2(9Z,12Z)/16:1(9Z)); R_DGDGGH1829Z12Z1619Z): H2O + Digalactosyldiacylglycerol (1-(9Z,12Z)-octadecadienoyl,2-(9Z)-hexadecenoyl, 18:2(9Z,12Z)/16:1(9Z)) = Galactose + Monogalactosyldiacylglycerol (1-(9Z,12Z)-octadecadienoyl,2-(9Z)-hexadecenoyl, 18:2(9Z,12Z)/16:1(9Z))
